Focal adhesions in osteoneogenesis
Focal adhesions in osteoneogenesis. M.J.P Biggs, et al. Proc Inst Mech Eng H. ;224(12):1441-1453. PMC3058380, F5

Extracellular forces and cellular adhesion are translated into differential cellular function through the regulatory effects of ERK 1/2 on the nuclear machinery of cellular transcription. FAK recruitment and subsequent activation at the focal adhesion site results in Runx2 modulation of cellular transcription. This process is mediated primarily by Grb2-Sos-Ras activation of the ERK 1/2 pathway.

Automatic matches of the figure's words to Homo sapiens gene names (unchecked): GRB2, FYN, MOS
Automatic matches of the figure's words to Mus musculus gene names (unchecked): Grb2, Fyn, Mos
